ModelSEED biochemistry: compounds

10-epi-Eupatoroxin (cpd06342): formula C20H24O8, charge 0, mass 392.0; SMILES C=C1C(=O)O[C@H]2[C@H]1[C@H](OC(=O)/C(C)=C\C)C[C@@]1(CO1)[C@@H]1[C@H](O)[C@H]3O[C@@]3(C)[C@]21O; InChIKey QUSNLLJZMPVTTC-MGJUGYCASA-N; KEGG C09447
Eupatundin (cpd06343): formula C20H24O7, charge 0, mass 376.0; SMILES C=C1C(=O)O[C@H]2[C@H]1[C@H](OC(=O)/C(C)=C\C)CC(=C)[C@@H]1[C@H](O)[C@H]3O[C@@]3(C)[C@@]12O; InChIKey NFHWFFQENCGSQZ-VAGPNBDPSA-N; KEGG C09448
Euponin (cpd06344): formula C20H24O6, charge 0, mass 360.0; SMILES C=C1C(=O)O[C@H]2[C@H]1[C@H](OC(=O)/C(C)=C\C)CC(CO)=C1C[C@H]3O[C@@]3(C)[C@@H]12; InChIKey IWNYNBDVMJGLFZ-IUJWRRDJSA-N; KEGG C09449
Farinosin (cpd06345): formula C15H18O4, charge 0, mass 262.0; SMILES C=C1C(=O)C=C[C@]2(C)C[C@H]3OC(=O)[C@](C)(O)[C@H]3C[C@@H]12; InChIKey CYMAWWCMMZZOTB-KJMJJSJTSA-N; KEGG C09450
Fastigilin B (cpd06346): formula C20H26O6, charge 0, mass 362.0; SMILES CC(C)=CC(=O)O[C@H]1[C@H]2[C@H](OC(=O)[C@H]2C)[C@H](O)[C@@H](C)[C@@H]2C=CC(=O)[C@]21C; InChIKey DLISCHVYLYGCNV-HJDABSCOSA-N; KEGG C09451
Fastigilin C (cpd06347): formula C20H24O6, charge 0, mass 360.0; SMILES C=C1C(=O)O[C@@H]2[C@H](O)[C@@H](C)[C@@H]3C=CC(=O)[C@@]3(C)[C@@H](OC(=O)C=C(C)C)[C@H]12; InChIKey QQEQKSVDPDNRRR-GQDZUWFTSA-N; KEGG C09452
Florilenalin (cpd06348): formula C15H20O4, charge 0, mass 264.0; SMILES C=C1C[C@H]2OC(=O)C(=C)[C@H]2C[C@@H]2[C@@H]1[C@@H](O)C[C@@]2(C)O; InChIKey RBLYUGWIFLXCPD-VZGVWICMSA-N; KEGG C09453
Frullanolide (cpd06349): formula C15H20O2, charge 0, mass 232.0; SMILES C=C1C(=O)O[C@H]2C3=C(C)CCC[C@]3(C)CC[C@@H]12; InChIKey PJPHIAMRKUNVSU-NJZAAPMLSA-N; KEGG C09454
Gaillardin (cpd06350): formula C17H22O5, charge 0, mass 306.0; SMILES C=C1C(=O)O[C@H]2C=C(C)[C@H]3[C@@H](OC(C)=O)C[C@@](C)(O)[C@@H]3C[C@H]12; InChIKey UTPGJEROJZHISI-DFGCRIRUSA-N; KEGG C09455
Geigerin (cpd06351): formula C15H20O4, charge 0, mass 264.0; SMILES CC1=C2[C@@H](O)[C@@H]3[C@H](C)C(=O)O[C@@H]3C[C@H](C)[C@H]2CC1=O; InChIKey BFWXQSLJSDLIAA-GSGOXJSYSA-N; KEGG C09456
Glaziovine (cpd06352): formula C18H20NO3, charge 1, mass 297.0; SMILES COc1cc2c3c(c1O)C1(C=CC(=O)C=C1)C[C@H]3[NH+](C)CC2; InChIKey PNJUPRNTSWJWAX-CYBMUJFWSA-O; synonyms suavedol; KEGG C09457; MetaCyc CPD-20725
Gyrocarpine (cpd06353): formula C37H42N2O6, charge 2, mass 610.0; SMILES COc1ccc2cc1Oc1ccc(cc1)C[C@@H]1c3c(cc(O)c(OC)c3Oc3cc4c(cc3OC)CC[NH+](C)[C@H]4C2)CC[NH+]1C; InChIKey VXPVPAHQYCJDTP-URLMMPGGSA-P; KEGG C09458
Hasubanonine (cpd06354): formula C21H28NO5, charge 1, mass 373.0; SMILES COC1=C(OC)[C@@]23CCc4ccc(OC)c(OC)c4[C@]2(CC[NH+]3C)CC1=O; InChIKey DXUSNRCTWFHYFS-LEWJYISDSA-O; KEGG C09459
Heliamine (cpd06355): formula C11H16NO2, charge 1, mass 193.0; SMILES COc1cc2c(cc1OC)C[NH2+]CC2; InChIKey CEIXWJHURKEBMQ-UHFFFAOYSA-O; KEGG C09460; MetaCyc CPD-22149
Hernandezine (cpd06356): formula C39H46N2O7, charge 2, mass 654.0; SMILES COc1ccc2cc1Oc1ccc(cc1)C[C@H]1c3cc(c(OC)cc3CC[NH+]1C)Oc1c(OC)c(OC)c(OC)c3c1[C@H](C2)[NH+](C)CC3; InChIKey FUZMQNZACIFDBL-KYJUHHDHSA-P; KEGG C09461
(-)-alpha-Hydrastine (cpd06357): formula C21H22NO6, charge 1, mass 383.0; SMILES COc1ccc2c(c1OC)C(=O)O[C@H]2[C@H]1c2cc3c(cc2CC[NH+]1C)OCO3; InChIKey JZUTXVTYJDCMDU-RTBURBONSA-O; KEGG C09462
Glaucolide A (cpd06358): formula C23H28O10, charge 0, mass 464.0; SMILES C=C(C)C(=O)O[C@H]1C[C@@](C)(OC(C)=O)C(=O)CC[C@@]2(C)O[C@@H]2[C@H]2OC(=O)C(COC(C)=O)=C12; InChIKey DDRDDFBLSIAXPP-WMFJGPPASA-N; KEGG C09463
Ipecoside (cpd06359): formula C27H35NO12, charge 0, mass 565.0; SMILES C=C[C@H]1[C@H](O[C@@H]2O[C@H](CO)[C@@H](O)[C@H](O)[C@H]2O)OC=C(C(=O)OC)[C@H]1C[C@@H]1c2cc(O)c(O)cc2CCN1C(C)=O; InChIKey QISXROCIXKXUPS-OWVLCBNUSA-N; KEGG C09464
Glaucolide B (cpd06360): formula C21H26O10, charge 0, mass 438.0; SMILES CC(=O)OCC1=C2[C@@H](OC(C)=O)C[C@@](C)(OC(C)=O)C(=O)CC[C@@]3(C)O[C@@H]3[C@H]2OC1=O; InChIKey JNLNEIIZZQABDP-ZBWGKUOUSA-N; KEGG C09465
Glechomanolide (cpd06361): formula C15H20O2, charge 0, mass 232.0; SMILES CC1=C2C/C=C(\C)CC/C=C(\C)CC2OC1=O; InChIKey SLGKCOCDZZQQLY-NXAIOARDSA-N; KEGG C09466
Goyazensolide (cpd06362): formula C19H20O7, charge 0, mass 360.0; SMILES C=C(C)C(=O)O[C@@H]1/C=C(/CO)C2=CC(=O)[C@@](C)(C[C@@H]3OC(=O)C(=C)[C@H]31)O2; InChIKey OTGBKMRHZRRKBB-OKMRAYSCSA-N; KEGG C09467
Gradolide (cpd06363): formula C25H34O7, charge 0, mass 446.0; SMILES C/C=C(/C)C(=O)O[C@H]1C[C@](C)(O)[C@H]2CC=C(C)[C@H]2[C@@H]2OC(=O)[C@@](C)(OC(=O)/C(C)=C\C)[C@@H]21; InChIKey BCRODGCGQKENCQ-SHQNSFORSA-N; KEGG C09468
Graminiliatrin (cpd06364): formula C22H26O9, charge 0, mass 434.0; SMILES C=C1C(=O)O[C@H]2[C@H]1[C@H](OC(=O)/C(C)=C\COC(C)=O)C[C@]1(CO1)[C@@H]1[C@H](O)[C@H]3O[C@@]3(C)[C@H]21; InChIKey CENDVHAKXFHGQA-ZVKKVVLCSA-N; KEGG C09469
Granilin (cpd06365): formula C15H20O4, charge 0, mass 264.0; SMILES C=C1C(=O)O[C@@H]2C[C@@]3(C)[C@H](O)C[C@H](O)C(=C)[C@@H]3C[C@H]12; InChIKey ZEIYNPAINVEWGP-NQHOMTGGSA-N; KEGG C09470
Asebogenin (cpd06366): formula C16H16O5, charge 0, mass 288.0; SMILES COc1cc(O)c(C(=O)CCc2ccc(O)cc2)c(O)c1; InChIKey UPXIBKPHJYQSGP-UHFFFAOYSA-N; synonyms Phloretin 4'-methyl ether; KEGG C09471
Grosshemin (cpd06367): formula C15H18O4, charge 0, mass 262.0; SMILES C=C1C(=O)O[C@H]2[C@H]1[C@@H](O)CC(=C)[C@@H]1CC(=O)[C@@H](C)[C@H]21; InChIKey YGMIBVIKXJJQQJ-MSOSQAFRSA-N; KEGG C09472
Helenalin (cpd06368): formula C15H18O4, charge 0, mass 262.0; SMILES C=C1C(=O)O[C@@H]2C[C@@H](C)[C@@H]3C=CC(=O)[C@@]3(C)[C@@H](O)[C@H]12; InChIKey ZVLOPMNVFLSSAA-XEPQRQSNSA-N; KEGG C09473
Heliangin (cpd06369): formula C20H26O6, charge 0, mass 362.0; SMILES C=C1C(=O)O[C@@H]2/C=C(/C)[C@@H](O)C[C@H]3O[C@]3(C)C[C@@H](OC(=O)/C(C)=C\C)[C@@H]12; InChIKey DZTWAOVNNLDWNH-AUWKULLQSA-N; KEGG C09474
Hiyodorilactone A (cpd06370): formula C22H28O8, charge 0, mass 420.0; SMILES C=C1C(=O)O[C@@H]2/C=C(/C)[C@@H](OC(C)=O)C/C=C(\C)C[C@@H](OC(=O)/C(=C/CO)CO)[C@@H]12; InChIKey XYPJAWWDSQFSQA-RTZOPMFNSA-N; KEGG C09475
7alpha-Hydroxydehydrocostus lactone (cpd06371): formula C15H18O3, charge 0, mass 246.0; SMILES C=C1CC[C@H]2C(=C)CC[C@@]3(O)C(=C)C(=O)O[C@@H]3[C@@H]12; InChIKey ZTYPRVNFNKGSDK-RMRHIDDWSA-N; KEGG C09476
Hydroxyvernolide (cpd06372): formula C19H22O8, charge 0, mass 378.0; SMILES C=C(CO)C(=O)O[C@H]1C[C@@]23O[C@@H]2CCC(=C[C@H]2OC(=O)C(=C)[C@H]12)CO[C@H]3O; InChIKey VPZCNCFYAPSUAL-XDOJDVNOSA-N; KEGG C09477
Auriculoside (cpd06373): formula C22H26O10, charge 0, mass 450.0; SMILES COc1c(O)cc([C@@H]2CCc3ccc(O)cc3O2)cc1O[C@@H]1O[C@H](CO)[C@@H](O)[C@H](O)[C@H]1O; InChIKey IJMWYFHXJWRHQH-PSWNVJQFSA-N; synonyms 7,3',5'-Trihydroxy-4'-methoxyflavan 3'-glucoside; KEGG C09478
Betagarin (cpd06374): formula C18H16O6, charge 0, mass 328.0; SMILES COc1ccccc1[C@@H]1CC(=O)c2c(cc3c(c2OC)OCO3)O1; InChIKey IHPVFYLOGNNZLA-ZDUSSCGKSA-N; synonyms 5,2'-Dimethoxy-6,7-methylenedioxyflavanone; KEGG C09479
Hymenoflorin (cpd06375): formula C15H20O5, charge 0, mass 280.0; SMILES C[C@@H]1C[C@H]2OC(=O)C(O)(CO)[C@H]2C[C@]2(C)C(=O)C=C[C@@H]12; InChIKey CZSKPULURGIUQE-BOLSYAAGSA-N; KEGG C09480
Hymenolin (cpd06376): formula C15H20O4, charge 0, mass 264.0; SMILES C[C@H]1C(=O)O[C@@H]2[C@H]1CC[C@H](C)[C@]1(O)C=CC(=O)[C@@]21C; InChIKey OYBKYXUMZIXQDT-JWXRIFBJSA-N; KEGG C09481
Hymenoxon (cpd06377): formula C15H22O5, charge 0, mass 282.0; SMILES C=C1C(=O)O[C@@H]2C[C@@H](C)[C@@H]3C[C@H](O)O[C@@H](O)[C@@]3(C)C[C@H]12; InChIKey PYINVOHSOZSEPB-DKGLCQEFSA-N; KEGG C09482
Inulicin (cpd06378): formula C17H24O5, charge 0, mass 308.0; SMILES C=C1C(=O)O[C@@H]2CC(C)=C(CCCOC(C)=O)[C@@H](C)[C@@H](O)[C@H]12; InChIKey QKVABRCMWRXFAF-HMTTWLPMSA-N; KEGG C09483
Isoalantolactone (cpd06379): formula C15H20O2, charge 0, mass 232.0; SMILES C=C1C(=O)O[C@@H]2C[C@@]3(C)CCCC(=C)[C@@H]3C[C@H]12; InChIKey CVUANYCQTOGILD-QVHKTLOISA-N; KEGG C09484
Isohelenol (cpd06380): formula C15H18O5, charge 0, mass 278.0; SMILES C[C@@H]1C[C@H]2OC(=O)C(CO)=C2[C@H](O)[C@]2(C)C(=O)C=C[C@@H]12; InChIKey HNDYFBSTNFZJEB-JMLQNSIWSA-N; KEGG C09485
Isomontanolide (cpd06381): formula C22H30O7, charge 0, mass 406.0; SMILES C/C=C(/C)C(=O)O[C@H]1C[C@](C)(O)[C@H]2CC=C(C)[C@H]2[C@@H]2OC(=O)[C@@](C)(OC(C)=O)[C@@H]21; InChIKey LCVDISRHEKGNOL-TVCRMXSMSA-N; KEGG C09486
Isotenulin (cpd06382): formula C17H22O5, charge 0, mass 306.0; SMILES CC(=O)O[C@@H]1[C@H]2[C@H](C[C@@H](C)[C@@H]3C=CC(=O)[C@@]13C)OC(=O)[C@@H]2C; InChIKey NEIIKBWBBCJSQU-PUYFHLGZSA-N; KEGG C09487
Ivalin (cpd06383): formula C15H20O3, charge 0, mass 248.0; SMILES C=C1C(=O)O[C@@H]2C[C@@]3(C)C[C@@H](O)CC(=C)[C@@H]3C[C@H]12; InChIKey OVIILQQKQPCQTF-GGAZOKNXSA-N; KEGG C09488
Lactucin (cpd06384): formula C15H16O5, charge 0, mass 276.0; SMILES C=C1C(=O)O[C@@H]2[C@H]3C(CO)=CC(=O)C3=C(C)C[C@H](O)[C@@H]12; InChIKey VJQAFLAZRVKAKM-VZLIPTOUSA-N; KEGG C09489
Lactupicrin (cpd06385): formula C23H22O7, charge 0, mass 410.0; SMILES C=C1C(=O)O[C@@H]2[C@H]3C(CO)=CC(=O)C3=C(C)C[C@H](OC(=O)Cc3ccc(O)cc3)[C@@H]12; InChIKey UMVSOHBRAQTGQI-XGARDCMYSA-N; KEGG C09490
Laserolide (cpd06386): formula C22H30O6, charge 0, mass 390.0; SMILES C/C=C(/C)C(=O)O[C@]1(C)C(=O)O[C@H]2/C=C(\C)CC/C=C(\C)C[C@H](OC(C)=O)[C@H]21; InChIKey YWZRKODHWXAKHS-QNKWTIDMSA-N; KEGG C09491
Laurenobiolide (cpd06387): formula C17H22O4, charge 0, mass 290.0; SMILES C=C1C(=O)O[C@H]2C/C(C)=C/CC/C(C)=C/[C@@H](OC(C)=O)[C@H]12; InChIKey ORJVLIMAQARNOU-SYQXSARVSA-N; KEGG C09492
Liatrin (cpd06388): formula C22H26O8, charge 0, mass 418.0; SMILES C=C1C(=O)O[C@@H]2/C=C(/C)[C@@]3(O)C=C[C@@](C)(C[C@@H](OC(=O)/C(=C\C)COC(C)=O)[C@@H]12)O3; InChIKey PVBVYSOUXOHMEA-ACUBEUJWSA-N; KEGG C09493
Ligulatin B (cpd06389): formula C17H22O5, charge 0, mass 306.0; SMILES C=C1C(=O)O[C@@H]2[C@H]1CC[C@H](C)[C@@H]1CCC(=O)[C@@]21COC(C)=O; InChIKey BDTUWJXMQGOJIJ-AUPGVYSRSA-N; synonyms Incanin; KEGG C09494
Linderane (cpd06390): formula C15H16O4, charge 0, mass 260.0; SMILES C/C1=C\CC[C@]23O[C@H]2[C@@H](OC3=O)c2c(C)coc2C1; InChIKey KBMSVODXFLAQNJ-DXGHHDSJSA-N; KEGG C09495
Linifolin A (cpd06391): formula C17H20O5, charge 0, mass 304.0; SMILES C=C1C(=O)O[C@H]2C[C@@H](C)[C@@H]3C=CC(=O)[C@@]3(C)[C@H](OC(C)=O)[C@H]12; InChIKey DCNRYQODUSSOKC-JKSXDGAISA-N; KEGG C09496
Lipiferolide (cpd06392): formula C17H22O5, charge 0, mass 306.0; SMILES C=C1C(=O)O[C@@H]2C3O[C@]3(C)CC/C=C(\C)C[C@@H](OC(C)=O)[C@@H]12; InChIKey ODYJJNFWFYUXSS-CTSUEIOESA-N; KEGG C09497
Ludovicin A (cpd06393): formula C15H20O4, charge 0, mass 264.0; SMILES C=C1C(=O)O[C@@H]2[C@@H]3[C@@](C)(CC[C@@H]12)[C@@H](O)C[C@H]1O[C@@]31C; InChIKey OAWNDSFRANSMHG-PDIQHLCYSA-N; KEGG C09498
Matricin (cpd06394): formula C17H22O5, charge 0, mass 306.0; SMILES CC(=O)O[C@H]1CC(C)=C2C=C[C@@](C)(O)[C@@H]2[C@H]2OC(=O)[C@@H](C)[C@@H]21; InChIKey SYTRJRUSWMMZLV-VQGWEXQJSA-N; KEGG C09499
Melampodin A (cpd06395): formula C21H24O9, charge 0, mass 420.0; SMILES C=C1C(=O)O[C@@H]2/C=C(\C)[C@@H]3O[C@@H]3/C=C(/C(=O)OC)[C@H](O)[C@@H](OC(=O)[C@]3(C)O[C@@H]3C)[C@@H]12; InChIKey ZFFQDPLDTMMAKO-PORRQQDQSA-N; KEGG C09500
Melampodinin (cpd06396): formula C25H30O12, charge 0, mass 522.0; SMILES C=C1C(=O)O[C@@H]2/C=C(\C)[C@@H]3O[C@@H]3/C=C(/C(=O)OC)[C@H](OC(C)=O)[C@@H](OC(=O)C(C)(O)[C@H](C)OC(C)=O)[C@@H]12; InChIKey MMVDOOAKJHDAMB-FINAXWQVSA-N; KEGG C09501
Mellitoxin (cpd06397): formula C15H18O7, charge 0, mass 310.0; SMILES C=C(C)[C@@]1(O)[C@H]2OC(=O)[C@@H]1[C@]1(O)[C@H]3O[C@H]3[C@]3(CO3)[C@]1(C)[C@@H]2O; InChIKey DWCJGLPGZULWPZ-RXQVMNLRSA-N; synonyms Hyenanchin; KEGG C09502
Mexicanin E (cpd06398): formula C14H16O3, charge 0, mass 232.0; SMILES C=C1C(=O)O[C@@H]2C[C@@H](C)[C@@H]3C=CC(=O)[C@@H]3C[C@H]12; InChIKey GQOWVFHMXITOCQ-QWRHMFJTSA-N; KEGG C09503
Mexicanin I (cpd06399): formula C15H18O4, charge 0, mass 262.0; SMILES C=C1C(=O)O[C@H]2C[C@@H](C)[C@@H]3C=CC(=O)[C@@]3(C)[C@H](O)[C@H]12; InChIKey ZVLOPMNVFLSSAA-UEIZXJDVSA-N; KEGG C09504
Broussin (cpd06400): formula C16H16O3, charge 0, mass 256.0; SMILES COc1ccc([C@@H]2CCc3ccc(O)cc3O2)cc1; InChIKey JTPMXGZHRQYFTB-HNNXBMFYSA-N; synonyms 7-Hydroxy-4'-methoxyflavan; KEGG C09505
Michelenolide (cpd06401): formula C15H20O4, charge 0, mass 264.0; SMILES C=C1C(=O)O[C@@H]2[C@H]3O[C@]3(C)CC[C@H]3O[C@]3(C)CC[C@@H]12; InChIKey ZNURDDCKOFUOKI-NMAMFNKQSA-N; KEGG C09506